Class: enzyme

Ligands:
- CEP-11981 (inhibitor, inhibition; pIC50 7.7; human; PMID 22148921)
- SBP-3264 (inhibitor, inhibition; pIC50 7.4; human; PMID 34807584)
- XMU-MP-1 (inhibitor, inhibition; pIC50 6.8; human; PMID 34807584)
- staurosporine (inhibitor, inhibition; pIC50 9.4; human; PMID 19397322)

Target: serine/threonine kinase 3
Family: MST subfamily
Genes: human STK3; mouse Stk3; rat Stk3